Effects of Nrf2 in Exercise Intervention of Neurotoxicity Caused by Methamphetamine Oxidative Stress
Potential Effects of Nrf2 in Exercise Intervention of Neurotoxicity Caused by Methamphetamine Oxidative Stress. Lin Chen, et al. Oxid Med Cell Longev. 2022;2022:4445734. PMC9038420, F4

Exercise exerts endogenous antioxidant regulation through the Nrf2 signaling pathway to fight brain oxidative stress injury caused by METH. Exercise has great potential to play an endogenous antioxidant regulatory role through the Nrf2 signaling pathway to decrease harms caused by methamphetamine-induced oxidative stress. However, more experimental evidence is needed to support this idea. Further exploration of the different effects of various parameters of an exercise intervention on Nrf2 signaling pathway intervention (such as exercise mode, time, and intensity) is needed. Whether there is a synergistic effect between exercise and phytonutrient Nrf2 activators is worth further investigation. Created with http://BioRender.com.
